A biosynthetic gene cluster
Organism: Streptomyces sp. CB04723 (NCBI taxon 2748873)
Biosynthetic class: PKS, Type II highly reducing
Locus: CP058556.1, positions 822470-854044. Evidence linking the locus to the compound: Knock-out studies [doi:10.1021/acs.jnatprod.3c00199]
Annotation: completeness unknown, quality high, entry pending.

Genes, in cluster order
- hxs1 (HXS80_03335, QLG30810.1): acyl-CoA dehydrogenase. predicted role: biosynthetic, additional; domains Acyl-CoA_dh_M, Acyl-CoA_dh_1
- hxs2 (HXS80_03340, QLG30811.1): MFS transporter permease subunit. predicted role: transport
- hxs3 (HXS80_03345, QLG30812.1): hypothetical protein
- hxs4 (HXS80_03350, QLG36140.1): alpha/beta fold hydrolase. predicted role: biosynthetic, additional; domains PF00561, Abhydrolase_6
- hxs5 (HXS80_03355, QLG36141.1): Isomerase
- hxs6 (HXS80_03360, QLG30813.1): 3-oxoacyl-ACP reductase. predicted role: biosynthetic, additional; domain order PKS_KR; EC 1.1.1.100
- hxs7 (HXS80_03365, QLG36142.1): beta-hydroxyacyl-ACP dehydratase. predicted role: biosynthetic, additional
- hxs8 (HXS80_03370, QLG30814.1): hypothetical protein
- hxs9 (HXS80_03375, QLG30815.1): acyl carrier protein. predicted role: biosynthetic, additional; domain order PP-binding
- hxs10 (HXS80_03380, QLG30816.1): 3-oxoacyl-ACP synthase. predicted role: biosynthetic, additional; domain order PKS_KS(Trans-AT-KS)
- hxs11 (HXS80_03385, QLG30817.1): hypothetical protein
- hxs12 (HXS80_03390, QLG30818.1): hypothetical protein
- hxs13 (HXS80_03395, QLG30819.1): DsrE family protein
- hxs14 (HXS80_03400, QLG30820.1): alpha/beta fold hydrolase. predicted role: biosynthetic, additional; domains PF00561, Abhydrolase_6
- hxs15 (HXS80_03405, QLG30821.1): Short-chain dehydrogenase/reductase SDR. predicted role: biosynthetic, additional; domains adh_short_C2
- hxs16 (HXS80_03410, QLG30822.1): 3-oxoacyl-ACP synthase. predicted role: biosynthetic, additional; domains ketoacyl-synt
- hxs17 (HXS80_03415, QLG30823.1): beta-ketoacyl synthase. predicted role: biosynthetic, additional; domain order PKS_KS(Iterative-KS)
- hxs18 (HXS80_03420, QLG30824.1): thioesterase
- hxs19 (HXS80_03425, QLG30825.1): alpha/beta fold hydrolase. predicted role: biosynthetic, additional; domains Abhydrolase_6
- hxs20 (HXS80_03430, QLG30826.1): beta-ketoacyl synthase. predicted role: biosynthetic, additional; domains ketoacyl-synt
- hxs21 (HXS80_03435, QLG30827.1): 3-oxoacyl-ACP synthase. predicted role: biosynthetic; domain order PKS_KS(Iterative-KS)
- hxs22 (HXS80_03440, QLG30828.1): beta-ketoacyl synthase. predicted role: biosynthetic, additional; domain order PKS_KS(Iterative-KS)
- hxs23 (HXS80_03445, QLG30829.1): acyl carrier protein. predicted role: biosynthetic, additional; domain order PP-binding
- hxs24 (HXS80_03450, QLG30830.1): cytochrome P450. predicted role: biosynthetic, additional; domains p450
- hxs25 (HXS80_03455, QLG30831.1): 4'-phosphopantetheinyl transferase. predicted role: biosynthetic, additional
- hxs26 (HXS80_03460, QLG30832.1): ACP S-malonyltransferase. predicted role: biosynthetic, additional; domain order PKS_AT
- hxs27 (HXS80_03465, QLG30833.1): non-ribosomal peptide synthetase. predicted role: biosynthetic; domain order AMP-binding - PCP - Thioesterase
- hxs28 (HXS80_03470, QLG30834.1): NAD(P)-dependent oxidoreductase. predicted role: biosynthetic, additional; domain order NAD_binding_4
- hxs29 (HXS80_03475, QLG30835.1): nuclear transport factor 2 family protein
- hxs30 (HXS80_03480, QLG30836.1): hypothetical protein
- hxs31 (HXS80_03485, QLG30837.1): LuxR family transcriptional regulator
- hxs32 (HXS80_03490, QLG30838.1): DNA-binding response regulator

References: doi:10.1021/acs.jnatprod.3c00199

This cluster makes Tripmycin A, 5-(2-methylphenyl)-4-pentenoic acid (MIBiG BGC0002869).

Compounds
- Tripmycin A: also called E-13-(2-methylphenyl)-12-alkenyltridecanoicacid; C20H30O2, 302.2246 Da; SMILES CC1=CC=CC=C1/C=C/CCCCCCCCCCC(O)=O; bioactivity: antifungal at 64.0 micromolar, antibacterial at 32.0 micromolar; structure evidence: NMR [doi:10.1021/acs.jnatprod.3c00199]
- 5-(2-methylphenyl)-4-pentenoic acid: also called (E)-5-(2-methylphenyl)-4-pentenoic acid; C12H14O2, 190.0994 Da; SMILES CC1=CC=CC=C1/C=C/CCC(=O)O; bioactivity: antibacterial at 32.0 micromolar, antifungal at 32.0 micromolar; structure evidence: NMR [doi:10.1021/acs.jnatprod.3c00199]; database ids chebi:196951